Pathway figure: Models for the action of Ssk1p and Skn7p
Paper: Contributions of the Response Regulators Ssk1p and Skn7p in the Pseudohyphal Development, Stress Adaptation, and Drug Sensitivity of the Opportunistic Yeast Candida lusitaniae  . Gwenaël Ruprich-Robert, et al. Eukaryot Cell. 2008 Jun;7(6):1071-1074. PMC2446652, F3
Candidate Homo sapiens genes, from OCR of the figure and alias matching: MAPK14, MAPK13, MAPK10, MAPK11, MAP2K3, MAPK9, INSRR, MAPK8, MAP2K7, MAPK1, MAP2K4, MAPK3, MAP2K6, MAPK12, MAP2K5

Caption: Models for the action of Ssk1p and Skn7p in C. lusitaniae and comparison with simplified models for S. cerevisiae () and C. albicans (, , ). A possible mechanism that incorporates our experimental results from this study and our previous study () is proposed. The RR protein Ssk1p could operate downstream of the Sln1p HKR and the HPt protein Ypd1p to regulate the osmotic stress response, pseudohyphal growth, UV adaptation, and the heat shock response. Genes encoding Ssk2p, Pbs2p, and Hog1p mitogen-activated protein kinase cascade components (dotted boxes) are located in the C. lusitaniae genome (unpublished data) and probably act downstream of Ssk1p. In addition, the Nik1p-Ypd1p-Ssk1p-mediated transduction pathway probably regulates dicarboximide (Dicarb.) and phenylpyrrole (Phenylp.) sensitivity. The RR protein Skn7p acts in oxidative stress adaptation, possibly through Sln1p and Ypd1p elements. Dotted arrows indicate mechanisms or interactions not yet fully elucidated. MAPK, mitogen-activated protein kinase; MAPKK, MAPK kinase; MAPKKK, MAPK kinase kinase.
